Drug: Cannabidiol (JAN/USAN/INN)
KEGG drug D10915
Also called: CBD; Epidiolex (TN)

Properties:
* Formula: C21H30O2
* Exact mass: 314.2246
* Mol weight: 314.46
* Source: Cannabis sativa

Efficacy:
* Anticonvulsant, Antiepileptic, Cannabinoid receptor agonist

Diseases:
* Lennox-Gastaut syndrome
* Dravet syndrome
* Tuberous sclerosis complex

Targets:
* CNR

Pathways of the targets:
* Neuroactive ligand-receptor interaction (hsa04080)

Metabolism:
* Enzyme: CYP3A4, CYP2C19, UGT1A7, UGT1A9, UGT2B7
* Transporter: ABCB1

Interactions:
* Enzyme inhibition: UGT1A9, UGT2B7
* Biosynthesis
* map00999  Biosynthesis of various secondary metabolites - part 1

Class:
* Metabolizing enzyme substrate
* DG01639  CYP2C19 substrate
* DG01633  CYP3A/CYP3A4 substrate
* DG02913  CYP3A4 substrate
* DG02924  UGT substrate
* DG03185  UGT1A7 substrate
* DG03188  UGT1A9 substrate
* DG03190  UGT2B7 substrate
* Transporter substrate
* DG01665  ABCB1 substrate

Classification:
* Anatomical Therapeutic Chemical (ATC) classification > N NERVOUS SYSTEM > N03 ANTIEPILEPTICS > N03A ANTIEPILEPTICS > N03AX Other antiepileptics > N03AX24 Cannabidiol
* USP drug classification > Anticonvulsants > Anticonvulsants, Other > Cannabidiol
* Drug groups > Metabolizing enzyme substrate > DG01639  CYP2C19 substrate
* Drug groups > Metabolizing enzyme substrate > DG01633  CYP3A/CYP3A4 substrate > DG02913  CYP3A4 substrate
* Drug groups > Metabolizing enzyme substrate > DG02924  UGT substrate > DG03185  UGT1A7 substrate
* Drug groups > Metabolizing enzyme substrate > DG02924  UGT substrate > DG03188  UGT1A9 substrate
* Drug groups > Metabolizing enzyme substrate > DG02924  UGT substrate > DG03190  UGT2B7 substrate
* Drug groups > Transporter substrate > DG01665  ABCB1 substrate
* Target-based classification of drugs > G Protein-coupled receptors > Rhodopsin family > Cannabinoid > CNR
* New drug approvals in the USA [br08319.html] > New molecular entities and new therapeutic biological products
* New drug approvals in Europe [br08329.html] > European public assessment reports (EPAR) authorised medicine
* New drug approvals in the USA, Europe and Japan [br08328.html] > Approval dates by FDA, EMA and PMDA
* Drug metabolizing enzymes and transporters [br08309.html] > Drug metabolizing enzymes
* Drug metabolizing enzymes and transporters [br08309.html] > Drug transporters
* Narcotics and psychotropics in Japan [br08308.html] > Opium and Cannabis

Comment:
* Treatment of seizures
* Same as: C07578
* ATC code: N03AX24
* Product: D10915<US>

Cross-references:
* CAS: 13956-29-1
* PubChem: 342581772
* PDB-CCD: P0T[PDBj]
